Reaction catalysed:
- 5,6-dihydrouracil + O2 = uracil + H2O2
Rhea reactions: 5,6-dihydrouracil + O2 = uracil + H2O2 (RHEA:12384)

This is EC 1.3.3.7, dihydrouracil oxidase.
Class: Oxidoreductases (EC 1.-.-.-) > Acting on the CH-CH group of donors (EC 1.3.-.-) > With oxygen as acceptor (EC 1.3.3.-)
Comments:
- Also oxidizes dihydrothymine to thymine.
